Serpina1e
Organism: Mus musculus
Protein name: Alpha-1-antitrypsin 1-5

Receptors in cell-cell communication lists:
A0A0R4J0I9: listed by OmniPath ligrecextra; stimulation; PMID 8626456, 15131125
Lrp1 (Prolow-density lipoprotein receptor-related protein 1): listed by LIANA mouse consensus